# xdhABC

Organism: Escherichia coli K-12 MG1655
Source: RegulonDB 14.5
Location: 3000345-3003968, forward strand
Promoter sequences: the transcription start is the capital letter

Genes in order:
1. xdhA (b2866): putative xanthine dehydrogenase molybdenum-binding subunit XdhA
2. xdhB (b2867): putative xanthine dehydrogenase FAD-binding subunit XdhB
3. xdhC (b2868): putative xanthine dehydrogenase [Fe-S]-binding subunit XdhC

Transcription units:
- xdhA, xdhB, xdhC, from promoter xdhAp2 (sigma54), start -80 from xdhA, sequence cctacctcccctaacgcttatcgtcgtttctggcgtaaatcttgcctgcttagactaaatCtttgccataagaaccaaatg. Weak evidence.
- xdhA, xdhB, xdhC, from promoter xdhAp1, start -88 from xdhA, sequence tcacacttcctacctcccctaacgcttatcgtcgtttctggcgtaaatcttgcctgcttaGactaaatctttgccataaga; activated by FNR. Weak evidence.
